p-cumate degradation

Source: MetaCyc pathway diagram

Processes:
1. p-cumate + H+ + NADH + O2 => NAD+ + (2R,3S)-2,3-dihydroxy-2,3-dihydro-p-cumate
   catalysed by: p-cumate 2,3-dioxygenase (CmtAc, CmtAb, CmtAd, CmtAa)
2. (2R,3S)-2,3-dihydroxy-2,3-dihydro-p-cumate + NAD+ => 2,3-dihydroxy-p-cumate + H+ + NADH
   catalysed by: CmtB
3. 2,3-dihydroxy-p-cumate + O2 => 2-hydroxy-3-carboxy-6-oxo-7-methylocta-2,4-dienoate + H+
   catalysed by: CmtC
4. H+ + 2-hydroxy-3-carboxy-6-oxo-7-methylocta-2,4-dienoate => CO2 + 2-hydroxy-7-methyl-6-oxo-2,4-octadienoate
   catalysed by: CmtD
5. 2-hydroxy-7-methyl-6-oxo-2,4-octadienoate + H2O => H+ + isobutanoate + (2Z)-2-hydroxypenta-2,4-dienoate
   catalysed by: HbpD; CmtE
6. H2O + (2Z)-2-hydroxypenta-2,4-dienoate => (S)-4-hydroxy-2-oxopentanoate
   catalysed by: 2-oxopent-4-enoate hydratase; MhpD (needs or is activated by Mn2+) (inhibited by oxalate); TodG; CnbE; AhdF (needs or is activated by Mg2+) (inhibited by Hg2+); XylJ
7. (S)-4-hydroxy-2-oxopentanoate <=> acetaldehyde + pyruvate
   catalysed by: MhpE; DmpG (needs or is activated by Mn2+) (inhibited by NADH, Zn2+); TodH; CmtG; 4-hydroxy-2-oxovalerate aldolase; XylK
8. acetaldehyde + NAD+ + coenzyme A <=> NADH + acetyl-CoA + H+
   catalysed by: MhpF; CmtH; 133318 [chloroplast]; TodI; AdhE (needs or is activated by a thiol, NAD+, 3-pyridinecarboxaldehyde adenine dinucleotide, Fe2+) (inhibited by ADP-D-ribose, benzaldehyde, guaiacol, AMP); DmpF; aldehyde dehydrogenase; acetaldehyde dehydrogenase; AdhE; EutE

Identifier: PWY-5273
